Gypensapogenin I alleviates PANoptosis, ferroptosis, and oxidative stress in myocardial ischemic–reperfusion injury
Gypensapogenin I alleviates PANoptosis, ferroptosis, and oxidative stress in myocardial ischemic–reperfusion injury by targeting the NOX2/AMPK pathway. Yuqiong Chen, et al. Front Cell Dev Biol. 2025;13(NA). PMC12321891, F0

Gypensapogenin I alleviates PANoptosis, ferroptosis, and oxidative stress in myocardial ischemic–reperfusion injury. GI pretreatment attenuated PANoptosis and ferroptosis in cardiomyocytes during MIRI by mitigating NADPH oxidase 2 (NOX2)-dependent oxidative stress and restoring AMPK–PGC-1α–Sirt3 signaling pathway-dependent mitochondrial biogenesis

Candidate Homo sapiens genes, from OCR of the figure and alias matching: CYBB, PRKAA1, PRKAA2, PRKAB1, PRKAB2, PRKAG1, PRKAG2, PRKAG3, GNAO1, GNAI1, GNAI2, GNAI3, GNAT1, GNAT2, GNAT3, GNAZ, PPARGC1A, SIRT3
